Study on the mechanism of andrographolide activation
Study on the mechanism of andrographolide activation. Qihan Cai, et al. Front Neurosci. 2022;16:977376. PMC9513578, F2

AKT-mediated signaling pathway.

Candidate Homo sapiens genes, from OCR of the figure and alias matching: IL6, PIK3CA, PIK3CB, PIK3CD, PIK3CG, PIK3R3, PIK3R4, PIK3R5, PIK3R6, PIK3R1, PIK3R2, AKT1, AKT2, AKT3, CHUK, IKBKB, IKBKG, IKBKE, TBK1, NFKB1, ANGPT1, ANGPT2, ANGPT4, AREG, BDNF, CSF1, EFNA1, EFNA2, EFNA3, EFNA4, EFNA5, EGF, EREG, FGF1, FGF10, FGF16, FGF17, FGF18, FGF19, FGF2, FGF20, FGF21, FGF22, FGF23, FGF3, FGF4, FGF5, FGF6, FGF7, FGF8, FGF9, FLT3LG, HGF, IGF1, IGF2, INS, KITLG, NGF, NTF3, NTF4, PDGFA, PDGFB, PDGFC, PDGFD, PGF, TGFA, VEGFA, VEGFB, VEGFC, VEGFD
